Plant Extracts (part 2 of 21)
Homo sapiens, Comparative Toxicogenomics Database, MeSH D010936

- [Plant Extracts co-treated with Resveratrol] results in increased expression of AMY2B mRNA (PMID 23557933)
- [Plant Extracts co-treated with Resveratrol] results in increased expression of AMZ2P1 mRNA (PMID 23557933)
- [Plant Extracts co-treated with Resveratrol] results in increased expression of ANAPC1 mRNA (PMID 23557933)
- [Plant Extracts co-treated with Resveratrol] results in decreased expression of ANGPTL2 mRNA (PMID 23557933)
- [Plant Extracts co-treated with Resveratrol] results in decreased expression of ANGPTL6 mRNA (PMID 23557933)
- [Plant Extracts co-treated with Resveratrol] results in increased expression of ANKFY1 mRNA (PMID 23557933)
- [Plant Extracts co-treated with Resveratrol] results in increased expression of ANKMY2 mRNA (PMID 23557933)
- [Plant Extracts co-treated with Resveratrol] results in increased expression of ANKRD10 mRNA (PMID 23557933)
- [Plant Extracts co-treated with Resveratrol] results in decreased expression of ANKRD11 mRNA (PMID 23557933)
- [Plant Extracts co-treated with Resveratrol] results in increased expression of ANKRD13C mRNA (PMID 23557933)
- [Plant Extracts co-treated with Resveratrol] results in increased expression of ANKRD20A8P mRNA (PMID 23557933)
- [Plant Extracts co-treated with Resveratrol] results in increased expression of ANKRD26 mRNA (PMID 23557933)
- [Plant Extracts co-treated with Resveratrol] results in decreased expression of ANKRD33 mRNA (PMID 23557933)
- [Plant Extracts co-treated with Resveratrol] results in increased expression of ANKRD33 mRNA (PMID 23557933)
- [Plant Extracts co-treated with Resveratrol] results in decreased expression of ANKRD34C mRNA (PMID 23557933)
- [Plant Extracts co-treated with Resveratrol] results in increased expression of ANKRD36B mRNA (PMID 23557933)
- [Plant Extracts co-treated with Resveratrol] results in decreased expression of ANKRD36BP1 mRNA (PMID 23557933)
- [Plant Extracts co-treated with Resveratrol] results in increased expression of ANKRD36BP1 mRNA (PMID 23557933)
- [Plant Extracts co-treated with Resveratrol] results in increased expression of ANKRD44 mRNA (PMID 23557933)
- [Plant Extracts co-treated with Resveratrol] results in increased expression of ANKRD46 mRNA (PMID 23557933)
- [Plant Extracts co-treated with Resveratrol] results in increased expression of ANKRD50 mRNA (PMID 23557933)
- [Plant Extracts co-treated with Resveratrol] results in decreased expression of ANKRD53 mRNA (PMID 23557933)
- [Plant Extracts co-treated with Resveratrol] results in decreased expression of ANKRD60 mRNA (PMID 23557933)
- [Plant Extracts co-treated with Resveratrol] results in decreased expression of ANKS4B mRNA (PMID 23557933)
- [Plant Extracts co-treated with Resveratrol] results in decreased expression of ANO4 mRNA (PMID 23557933)
- [Plant Extracts co-treated with Resveratrol] results in decreased expression of ANO7 mRNA (PMID 23557933)
- [Plant Extracts co-treated with Resveratrol] results in increased expression of ANP32A mRNA (PMID 23557933)
- [Plant Extracts co-treated with Resveratrol] results in increased expression of ANP32E mRNA (PMID 23557933)
- [Plant Extracts co-treated with Resveratrol] results in increased expression of ANXA4 mRNA (PMID 23557933)
- [Plant Extracts co-treated with Resveratrol] results in increased expression of ANXA6 mRNA (PMID 23557933)
- [Plant Extracts co-treated with Resveratrol] results in increased expression of AOAH mRNA (PMID 23557933)
- [Plant Extracts co-treated with Resveratrol] results in decreased expression of AOPEP mRNA (PMID 23557933)
- [Plant Extracts co-treated with Resveratrol] results in increased expression of AP1G1 mRNA (PMID 23557933)
- [Plant Extracts co-treated with Resveratrol] results in increased expression of AP4B1 mRNA (PMID 23557933)
- [Plant Extracts co-treated with Resveratrol] results in increased expression of AP4E1 mRNA (PMID 23557933)
- [Plant Extracts co-treated with Resveratrol] results in increased expression of AP4S1 mRNA (PMID 23557933)
- [Plant Extracts co-treated with Resveratrol] results in decreased expression of APBA1 mRNA (PMID 23557933)
- [Plant Extracts co-treated with Resveratrol] results in increased expression of APC mRNA (PMID 23557933)
- [Plant Extracts co-treated with Resveratrol] results in decreased expression of APC2 mRNA (PMID 23557933)
- [Plant Extracts co-treated with Resveratrol] results in decreased expression of APCDD1L mRNA (PMID 23557933)
- [Plant Extracts co-treated with Resveratrol] results in increased expression of API5 mRNA (PMID 23557933)
- [Plant Extracts co-treated with Resveratrol] results in decreased expression of APLN mRNA (PMID 23557933)
- [Plant Extracts co-treated with Resveratrol] results in increased expression of APLP2 mRNA (PMID 23557933)
- [Plant Extracts co-treated with Resveratrol] results in decreased expression of APOA2 mRNA (PMID 23557933)
- [Plant Extracts co-treated with Resveratrol] results in decreased expression of APOBEC3F mRNA (PMID 23557933)
- [Plant Extracts co-treated with Resveratrol] results in decreased expression of APOC4 mRNA (PMID 23557933)
- [Plant Extracts co-treated with Resveratrol] results in increased expression of APOL1 mRNA (PMID 23557933)
- [Plant Extracts co-treated with Resveratrol] results in increased expression of APOL2 mRNA (PMID 23557933)
- [Plant Extracts co-treated with Resveratrol] results in increased expression of APOL3 mRNA (PMID 23557933)
- [Plant Extracts co-treated with Resveratrol] results in decreased expression of APOL5 mRNA (PMID 23557933)
- [Plant Extracts co-treated with Resveratrol] results in increased expression of APOO mRNA (PMID 23557933)
- [Plant Extracts co-treated with Resveratrol] results in increased expression of APP mRNA (PMID 23557933)
- Plant Extracts inhibits the reaction [Copper results in increased expression of APP mRNA] (PMID 16962711)
- Plant Extracts inhibits the reaction [Copper results in increased expression of APP protein] (PMID 16962711)
- Plant Extracts inhibits the reaction [Copper results in increased secretion of APP protein] (PMID 16962711)
- [Plant Extracts co-treated with Resveratrol] results in increased expression of APPBP2 mRNA (PMID 23557933)
- [Plant Extracts co-treated with Resveratrol] results in increased expression of APTX mRNA (PMID 23557933)
- [Plant Extracts co-treated with Resveratrol] results in decreased expression of AQP11 mRNA (PMID 23557933)
- [Plant Extracts co-treated with Resveratrol] results in decreased expression of AQP12A mRNA (PMID 23557933)
- [Plant Extracts co-treated with Resveratrol] results in decreased expression of AQP2 mRNA (PMID 23557933)
- [Plant Extracts co-treated with Resveratrol] results in decreased expression of AQP6 mRNA (PMID 23557933)
- [Plant Extracts co-treated with Resveratrol] results in decreased expression of AQP7 mRNA (PMID 23557933)
- [Plant Extracts co-treated with Resveratrol] results in decreased expression of AQP8 mRNA (PMID 23557933)
- [Plant Extracts co-treated with Resveratrol] results in increased expression of AQR mRNA (PMID 23557933)
- Plant Extracts inhibits the reaction [Testosterone binds to AR protein] (PMID 17261169)
- [Plant Extracts co-treated with Resveratrol] results in decreased expression of ARC mRNA (PMID 23557933)
- Plant Extracts affects the reaction [Lipopolysaccharides affects the expression of AREG mRNA] (PMID 28070326)
- [Plant Extracts co-treated with Resveratrol] results in increased expression of ARFGAP2 mRNA (PMID 23557933)
- [Plant Extracts co-treated with Resveratrol] results in increased expression of ARFGEF2 mRNA (PMID 23557933)
- [Plant Extracts co-treated with Resveratrol] results in increased expression of ARHGAP25 mRNA (PMID 23557933)
- [Plant Extracts co-treated with Resveratrol] results in decreased expression of ARHGAP27 mRNA (PMID 23557933)
- [Plant Extracts co-treated with Resveratrol] results in decreased expression of ARHGAP33 mRNA (PMID 23557933)
- [Plant Extracts co-treated with Resveratrol] results in decreased expression of ARHGDIG mRNA (PMID 23557933)
- [Plant Extracts co-treated with Resveratrol] results in decreased expression of ARHGEF16 mRNA (PMID 23557933)
- [Plant Extracts co-treated with Resveratrol] results in decreased expression of ARHGEF25 mRNA (PMID 23557933)
- [Plant Extracts co-treated with Resveratrol] results in increased expression of ARHGEF3 mRNA (PMID 23557933)
- [Plant Extracts co-treated with Resveratrol] results in decreased expression of ARHGEF39 mRNA (PMID 23557933)
- [Plant Extracts co-treated with Resveratrol] results in decreased expression of ARID1A mRNA (PMID 23557933)
- [Plant Extracts co-treated with Resveratrol] results in decreased expression of ARID3B mRNA (PMID 23557933)
- [Plant Extracts co-treated with Resveratrol] results in increased expression of ARID4A mRNA (PMID 23557933)
- [Plant Extracts co-treated with Resveratrol] results in increased expression of ARIH2 mRNA (PMID 23557933)
- [Plant Extracts co-treated with Resveratrol] results in increased expression of ARL14EP mRNA (PMID 23557933)
- [Plant Extracts co-treated with Resveratrol] results in increased expression of ARMC1 mRNA (PMID 23557933)
- [Plant Extracts co-treated with Resveratrol] results in increased expression of ARMC10 mRNA (PMID 23557933)
- [Plant Extracts co-treated with Resveratrol] results in decreased expression of ARMC5 mRNA (PMID 23557933)
- [Plant Extracts co-treated with Resveratrol] results in decreased expression of ARMC7 mRNA (PMID 23557933)
- [Plant Extracts co-treated with Resveratrol] results in increased expression of ARMCX3 mRNA (PMID 23557933)
- [Plant Extracts co-treated with Resveratrol] results in increased expression of ARMH3 mRNA (PMID 23557933)
- [Plant Extracts co-treated with Resveratrol] results in increased expression of ARPC1B mRNA (PMID 23557933)
- [Plant Extracts co-treated with Resveratrol] results in increased expression of ARPC4 mRNA (PMID 23557933)
- [Plant Extracts co-treated with Resveratrol] results in increased expression of ARPP19 mRNA (PMID 23557933)
- [Plant Extracts co-treated with Resveratrol] results in decreased expression of ARRB2 mRNA (PMID 23557933)
- [Plant Extracts co-treated with Resveratrol] results in increased expression of ARSB mRNA (PMID 23557933)
- [Plant Extracts co-treated with Resveratrol] results in decreased expression of ARSI mRNA (PMID 23557933)
- [Plant Extracts co-treated with Resveratrol] results in decreased expression of ARTN mRNA (PMID 23557933)
- [Plant Extracts co-treated with Resveratrol] results in decreased expression of ARX mRNA (PMID 23557933)
- [Plant Extracts co-treated with Resveratrol] results in increased expression of ASB1 mRNA (PMID 23557933)
- [Plant Extracts co-treated with Resveratrol] results in increased expression of ASB13 mRNA (PMID 23557933)
- [Plant Extracts co-treated with Resveratrol] results in decreased expression of ASB15 mRNA (PMID 23557933)
- [Plant Extracts co-treated with Resveratrol] results in decreased expression of ASB18 mRNA (PMID 23557933)
- [Plant Extracts co-treated with Resveratrol] results in increased expression of ASB3 mRNA (PMID 23557933)
- [Plant Extracts co-treated with Resveratrol] results in decreased expression of ASB4 mRNA (PMID 23557933)
- [Plant Extracts co-treated with Resveratrol] results in increased expression of ASB7 mRNA (PMID 23557933)
- [Plant Extracts co-treated with Resveratrol] results in increased expression of ASCC3 mRNA (PMID 23557933)
- [Plant Extracts co-treated with Resveratrol] results in decreased expression of ASCL5 mRNA (PMID 23557933)
- [Plant Extracts co-treated with Resveratrol] results in decreased expression of ASIC1 mRNA (PMID 23557933)
- [Plant Extracts co-treated with Resveratrol] results in decreased expression of ASPDH mRNA (PMID 23557933)
- [Plant Extracts co-treated with Resveratrol] results in decreased expression of ASPG mRNA (PMID 23557933)
- [Plant Extracts co-treated with Resveratrol] results in increased expression of ASPH mRNA (PMID 23557933)
- [Plant Extracts co-treated with Resveratrol] results in decreased expression of ASPHD1 mRNA (PMID 23557933)
- [Plant Extracts co-treated with Resveratrol] results in increased expression of ASRGL1 mRNA (PMID 23557933)
- [Plant Extracts co-treated with Resveratrol] results in increased expression of ASTE1 mRNA (PMID 23557933)
- [Plant Extracts co-treated with Resveratrol] results in decreased expression of ASTL mRNA (PMID 23557933)
- [Plant Extracts co-treated with Resveratrol] results in decreased expression of ASTN2 mRNA (PMID 23557933)
- [Plant Extracts co-treated with Resveratrol] results in increased expression of ATAD1 mRNA (PMID 23557933)
- [Plant Extracts co-treated with Resveratrol] results in increased expression of ATAD2 mRNA (PMID 23557933)
- [Plant Extracts co-treated with Resveratrol] results in increased expression of ATAD5 mRNA (PMID 23557933)
- [Plant Extracts co-treated with Resveratrol] results in decreased expression of ATCAY mRNA (PMID 23557933)
- Plant Extracts inhibits the reaction [Oxygen deficiency results in increased expression of ATF1 mRNA] (PMID 23452621)
- [Plant Extracts co-treated with Resveratrol] results in decreased expression of ATF5 mRNA (PMID 23557933)
- [Plant Extracts co-treated with Resveratrol] results in decreased expression of ATF7 mRNA (PMID 23557933)
- [Plant Extracts co-treated with Resveratrol] results in increased expression of ATG12 mRNA (PMID 23557933)
- [Plant Extracts co-treated with Resveratrol] results in increased expression of ATG2B mRNA (PMID 23557933)
- [Plant Extracts co-treated with Resveratrol] results in decreased expression of ATG9B mRNA (PMID 23557933)
- [Plant Extracts co-treated with Resveratrol] results in increased expression of ATL2 mRNA (PMID 23557933)
- [Plant Extracts co-treated with Resveratrol] results in increased expression of ATL3 mRNA (PMID 23557933)
- [Plant Extracts co-treated with Resveratrol] results in decreased expression of ATP11AUN mRNA (PMID 23557933)
- [Plant Extracts co-treated with Resveratrol] results in increased expression of ATP13A3 mRNA (PMID 23557933)
- [Plant Extracts co-treated with Resveratrol] results in decreased expression of ATP1B2 mRNA (PMID 23557933)
- [Plant Extracts co-treated with Resveratrol] results in increased expression of ATP2A2 mRNA (PMID 23557933)
- [Plant Extracts co-treated with Resveratrol] results in increased expression of ATP2B1 mRNA (PMID 23557933)
- [Plant Extracts co-treated with Resveratrol] results in decreased expression of ATP4B mRNA (PMID 23557933)
- [Plant Extracts co-treated with Resveratrol] results in increased expression of ATP5F1A mRNA (PMID 23557933)
- [Plant Extracts co-treated with Resveratrol] results in increased expression of ATP5F1C mRNA (PMID 23557933)
- [Plant Extracts co-treated with Resveratrol] results in decreased expression of ATP5MG mRNA (PMID 23557933)
- [Plant Extracts co-treated with beauvericin co-treated with enniatins] results in decreased expression of ATP6 mRNA (PMID 34015425)
- [Plant Extracts co-treated with beauvericin] results in decreased expression of ATP6 mRNA (PMID 34015425)
- [Plant Extracts co-treated with ochratoxin A co-treated with Zearalenone co-treated with beauvericin] results in decreased expression of ATP6 mRNA (PMID 34015425)
- [Plant Extracts co-treated with ochratoxin A] results in increased expression of ATP6 mRNA (PMID 34015425)
- [Plant Extracts co-treated with Resveratrol] results in decreased expression of ATP6V0A4 mRNA (PMID 23557933)
- [Plant Extracts co-treated with Resveratrol] results in decreased expression of ATP6V0CP1 mRNA (PMID 23557933)
- [Plant Extracts co-treated with Resveratrol] results in decreased expression of ATP6V0E2 mRNA (PMID 23557933)
- [Plant Extracts co-treated with Resveratrol] results in increased expression of ATP6V1A mRNA (PMID 23557933)
- [Plant Extracts co-treated with Resveratrol] results in decreased expression of ATP6V1B1 mRNA (PMID 23557933)
- [Plant Extracts co-treated with Resveratrol] results in increased expression of ATP6V1B2 mRNA (PMID 23557933)
- [Plant Extracts co-treated with Resveratrol] results in increased expression of ATP6V1C1 mRNA (PMID 23557933)
- [Plant Extracts co-treated with Resveratrol] results in increased expression of ATP6V1D mRNA (PMID 23557933)
- [Plant Extracts co-treated with Resveratrol] results in increased expression of ATP6V1H mRNA (PMID 23557933)
- [Plant Extracts co-treated with Resveratrol] results in increased expression of ATP7A mRNA (PMID 23557933)
- [Plant Extracts co-treated with Aflatoxin B1 co-treated with aflatoxin B2 co-treated with aflatoxin G1 co-treated with aflatoxin G2] results in increased expression of ATP8 mRNA (PMID 31904472)
- [Plant Extracts co-treated with beauvericin co-treated with enniatins] results in decreased expression of ATP8 mRNA (PMID 34015425)
- [Plant Extracts co-treated with beauvericin] results in decreased expression of ATP8 mRNA (PMID 34015425)
- [Plant Extracts co-treated with enniatins] results in decreased expression of ATP8 mRNA (PMID 31904472)
- [Plant Extracts co-treated with ochratoxin A co-treated with Zearalenone co-treated with beauvericin] results in decreased expression of ATP8 mRNA (PMID 34015425)
- [Plant Extracts co-treated with ochratoxin A] results in increased expression of ATP8 mRNA (PMID 34015425)
- [Plant Extracts co-treated with Zearalenone] results in decreased expression of ATP8 mRNA (PMID 34015425)
- [Plant Extracts co-treated with Resveratrol] results in decreased expression of ATP8B1 mRNA (PMID 23557933)
- [Plant Extracts co-treated with Resveratrol] results in increased expression of ATR mRNA (PMID 23557933)
- [Plant Extracts co-treated with Resveratrol] results in increased expression of ATRX mRNA (PMID 23557933)
- [Plant Extracts co-treated with Resveratrol] results in decreased expression of ATXN2L mRNA (PMID 23557933)
- [Plant Extracts co-treated with Resveratrol] results in increased expression of ATXN3 mRNA (PMID 23557933)
- [Plant Extracts co-treated with Resveratrol] results in decreased expression of ATXN7L2 mRNA (PMID 23557933)
- [Plant Extracts co-treated with Resveratrol] results in increased expression of ATXN7L3 mRNA (PMID 23557933)
- [Plant Extracts co-treated with Resveratrol] results in decreased expression of AURKC mRNA (PMID 23557933)
- [Plant Extracts co-treated with Resveratrol] results in increased expression of AVL9 mRNA (PMID 23557933)
- [Plant Extracts co-treated with Resveratrol] results in decreased expression of AVPR2 mRNA (PMID 23557933)
- [Plant Extracts co-treated with Resveratrol] results in increased expression of AZIN1 mRNA (PMID 23557933)
- [Plant Extracts co-treated with Resveratrol] results in increased expression of B3GALNT2 mRNA (PMID 23557933)
- [Plant Extracts co-treated with Resveratrol] results in decreased expression of B3GNT3 mRNA (PMID 23557933)
- [Plant Extracts co-treated with Resveratrol] results in decreased expression of B3GNT4 mRNA (PMID 23557933)
- [Plant Extracts co-treated with Resveratrol] results in decreased expression of B3GNT8 mRNA (PMID 23557933)
- [Plant Extracts co-treated with Resveratrol] results in decreased expression of B4GALNT4 mRNA (PMID 23557933)
- [Plant Extracts co-treated with Resveratrol] results in decreased expression of B4GALT2 mRNA (PMID 23557933)
- [Plant Extracts co-treated with Resveratrol] results in decreased expression of B4GALT7 mRNA (PMID 23557933)
- [Plant Extracts co-treated with Resveratrol] results in increased expression of B4GALT7 mRNA (PMID 23557933)
- [Plant Extracts co-treated with Resveratrol] results in decreased expression of BAD mRNA (PMID 23557933)
- Plant Extracts inhibits the reaction [[Arachidonic Acid co-treated with Iron] results in increased expression of BAD protein] (PMID 30626086)
- [Plant Extracts co-treated with Resveratrol] results in increased expression of BAG5 mRNA (PMID 23557933)
- [Plant Extracts co-treated with Resveratrol] results in decreased expression of BANF2 mRNA (PMID 23557933)
- [Plant Extracts co-treated with Resveratrol] results in decreased expression of BARHL2 mRNA (PMID 23557933)
- [Plant Extracts co-treated with Resveratrol] results in decreased expression of BARX2 mRNA (PMID 23557933)
- Fluorouracil promotes the reaction [Plant Extracts results in increased expression of BAX protein] (PMID 18834353)
- [Plant Extracts co-treated with Resveratrol] results in decreased expression of BAX mRNA (PMID 23557933)
- Plant Extracts inhibits the reaction [[Arachidonic Acid co-treated with Iron] results in increased expression of BAX protein] (PMID 30626086)
- Plant Extracts inhibits the reaction [TNFSF10 protein results in increased expression of BAX protein] (PMID 20971099)
- [Plant Extracts co-treated with Resveratrol] results in increased expression of BAZ2B mRNA (PMID 23557933)
- [Plant Extracts co-treated with Resveratrol] results in decreased expression of BBC3 mRNA (PMID 23557933)
- Plant Extracts inhibits the reaction [[Paraquat co-treated with Maneb] results in increased expression of BBC3 protein] (PMID 34897981)
- [Plant Extracts co-treated with Resveratrol] results in decreased expression of BBOX1 mRNA (PMID 23557933)
- [Plant Extracts co-treated with Resveratrol] results in increased expression of BBS2 mRNA (PMID 23557933)
- [Plant Extracts co-treated with Resveratrol] results in increased expression of BBS4 mRNA (PMID 23557933)
- [Plant Extracts co-treated with Resveratrol] results in decreased expression of BCAM mRNA (PMID 23557933)
- [Plant Extracts co-treated with Resveratrol] results in decreased expression of BCAN mRNA (PMID 23557933)
- [Plant Extracts co-treated with Resveratrol] results in increased expression of BCCIP mRNA (PMID 23557933)
- Plant Extracts binds to and results in decreased activity of BCHE protein (PMID 20350537)
- [Plant Extracts co-treated with Resveratrol] results in increased expression of BCKDHB mRNA (PMID 23557933)
- Plant Extracts inhibits the reaction [Oxygen deficiency results in increased expression of BCL10 mRNA] (PMID 23452621)
- [Plant Extracts co-treated with trichostatin A] results in decreased expression of BCL2 protein (PMID 18709356)
- Plant Extracts inhibits the reaction [linsidomine results in decreased expression of BCL2 protein] (PMID 23174672)
- Plant Extracts inhibits the reaction [Oxygen deficiency results in increased expression of BCL2 mRNA] (PMID 23452621)
- Plant Extracts inhibits the reaction [tert-Butylhydroperoxide results in decreased expression of BCL2 protein] (PMID 27050144)
- Plant Extracts inhibits the reaction [TNFSF10 protein results in decreased expression of BCL2 protein] (PMID 20971099)
- Plant Extracts inhibits the reaction [[Arachidonic Acid co-treated with Iron] results in decreased expression of BCL2L1 protein] (PMID 27916511, 30626086)
- Plant Extracts inhibits the reaction [Oxygen deficiency results in increased expression of BCL2L1 mRNA] (PMID 23452621)
- Plant Extracts inhibits the reaction [tert-Butylhydroperoxide results in decreased expression of BCL2L1 protein] (PMID 27050144)
- Plant Extracts inhibits the reaction [TNFSF10 protein results in decreased expression of BCL2L1 protein] (PMID 20971099)
- [Plant Extracts co-treated with Resveratrol] results in increased expression of BCL2L13 mRNA (PMID 23557933)
- Plant Extracts inhibits the reaction [Oxygen deficiency results in increased expression of BCL3 mRNA] (PMID 23452621)
- [Plant Extracts co-treated with Resveratrol] results in decreased expression of BCL6B mRNA (PMID 23557933)
- [Plant Extracts co-treated with Resveratrol] results in decreased expression of BCL9L mRNA (PMID 23557933)
- [Plant Extracts co-treated with Resveratrol] results in increased expression of BCLAF3 mRNA (PMID 23557933)
- [Plant Extracts co-treated with Resveratrol] results in decreased expression of BDKRB2 mRNA (PMID 23557933)
- [Plant Extracts co-treated with Terpenes co-treated with ginsenoside Rg3] inhibits the reaction [Chlorodiphenyl (54% Chlorine) results in decreased expression of BDNF protein] (PMID 24394491)
- [staurosporine aglycone binds to and results in decreased activity of NTRK2 protein] inhibits the reaction [[Plant Extracts co-treated with Terpenes co-treated with ginsenoside Rg3] inhibits the reaction [Chlorodiphenyl (54% Chlorine) results in decreased expression of BDNF protein]] (PMID 24394491)
- [Plant Extracts co-treated with Resveratrol] results in increased expression of BDP1 mRNA (PMID 23557933)
- [Plant Extracts co-treated with Resveratrol] results in decreased expression of BEAN1 mRNA (PMID 23557933)
- [Plant Extracts co-treated with Resveratrol] results in decreased expression of BEND3 mRNA (PMID 23557933)
- [Plant Extracts co-treated with Resveratrol] results in decreased expression of BEST4 mRNA (PMID 23557933)
- [Plant Extracts co-treated with Resveratrol] results in decreased expression of BGN mRNA (PMID 23557933)
- [Plant Extracts co-treated with Resveratrol] results in decreased expression of BHLHE23 mRNA (PMID 23557933)
- [Plant Extracts co-treated with Resveratrol] results in increased expression of BICD2 mRNA (PMID 23557933)
- [Plant Extracts co-treated with Resveratrol] results in decreased expression of BICRA mRNA (PMID 23557933)
- [Plant Extracts co-treated with Resveratrol] results in decreased expression of BICRAL mRNA (PMID 23557933)
- [Plant Extracts co-treated with Resveratrol] results in increased expression of BICRAL mRNA (PMID 23557933)
- [Plant Extracts co-treated with Resveratrol] results in increased expression of BID mRNA (PMID 23557933)
- Plant Extracts inhibits the reaction [TNFSF10 protein results in decreased expression of BID protein] (PMID 20971099)
- Plant Extracts results in increased cleavage of and results in increased activity of BID protein (PMID 24021570)
- [Plant Extracts co-treated with Resveratrol] results in increased expression of BIN3 mRNA (PMID 23557933)
- [Plant Extracts co-treated with Resveratrol] results in increased expression of BIRC2 mRNA (PMID 23557933)
- Plant Extracts inhibits the reaction [Oxygen deficiency results in increased expression of BIRC2 protein] (PMID 23452621)
- Plant Extracts inhibits the reaction [TNF protein results in increased expression of BIRC2 protein] (PMID 18841906)
- Plant Extracts inhibits the reaction [TNF protein results in increased expression of BIRC3 protein] (PMID 18841906)
- [Plant Extracts co-treated with Resveratrol] results in decreased expression of BIRC5 mRNA (PMID 23557933)
- Plant Extracts inhibits the reaction [Oxygen deficiency results in increased expression of BIRC5 protein] (PMID 23452621)
- Plant Extracts inhibits the reaction [TNFSF10 protein results in decreased expression of BIRC5 protein] (PMID 20971099)
- [Plant Extracts co-treated with Resveratrol] results in decreased expression of BLCAP mRNA (PMID 23557933)
- [Plant Extracts co-treated with Resveratrol] results in increased expression of BLOC1S2 mRNA (PMID 23557933)
- [Plant Extracts co-treated with Resveratrol] results in increased expression of BLTP2 mRNA (PMID 23557933)
- [Plant Extracts co-treated with Resveratrol] results in increased expression of BLTP3B mRNA (PMID 23557933)
- HOTAIR mutant form inhibits the reaction [Plant Extracts analog results in increased expression of BMI1 protein] (PMID 25447409)
- [Plant Extracts co-treated with Resveratrol] results in decreased expression of BMP10 mRNA (PMID 23557933)
- [Plant Extracts co-treated with Resveratrol] results in decreased expression of BMP15 mRNA (PMID 23557933)
- [Plant Extracts results in increased abundance of Cannabinoids] inhibits the reaction [TNF protein results in increased expression of BMP2 mRNA] (PMID 31250491)
- [Plant Extracts co-treated with Resveratrol] results in increased expression of BMP2K mRNA (PMID 23557933)
- [Plant Extracts co-treated with Resveratrol] results in decreased expression of BMP7 mRNA (PMID 23557933)
- [Plant Extracts co-treated with Resveratrol] results in decreased expression of BMP8B mRNA (PMID 23557933)
- [Plant Extracts co-treated with Resveratrol] results in increased expression of BNIP2 mRNA (PMID 23557933)
- [Plant Extracts co-treated with Resveratrol] results in decreased expression of BOC mRNA (PMID 23557933)
- [Plant Extracts co-treated with Resveratrol] results in increased expression of BOD1L mRNA (PMID 23557933)
- [Plant Extracts co-treated with Resveratrol] results in increased expression of BORA mRNA (PMID 23557933)
- [Plant Extracts co-treated with Resveratrol] results in decreased expression of BPESC1 mRNA (PMID 23557933)
- [Plant Extracts co-treated with Resveratrol] results in decreased expression of BPIFB1 mRNA (PMID 23557933)
- [Plant Extracts co-treated with Resveratrol] results in decreased expression of BPIFB3 mRNA (PMID 23557933)
- [Plant Extracts co-treated with Resveratrol] results in increased expression of BPNT2 mRNA (PMID 23557933)
- [Plant Extracts co-treated with Resveratrol] results in increased expression of BRAP mRNA (PMID 23557933)
- [Plant Extracts co-treated with Resveratrol] results in increased expression of BRCA1 mRNA (PMID 23557933)
- [Plant Extracts co-treated with Resveratrol] results in increased expression of BRCA2 mRNA (PMID 23557933)
- [Plant Extracts co-treated with Resveratrol] results in increased expression of BRCC3 mRNA (PMID 23557933)
- [Plant Extracts co-treated with Resveratrol] results in decreased expression of BRD3 mRNA (PMID 23557933)
- [Plant Extracts co-treated with Resveratrol] results in increased expression of BRD9 mRNA (PMID 23557933)
- [Plant Extracts co-treated with Resveratrol] results in decreased expression of BRINP1 mRNA (PMID 23557933)
- [Plant Extracts co-treated with Resveratrol] results in decreased expression of BRINP3 mRNA (PMID 23557933)
- [Plant Extracts co-treated with Resveratrol] results in increased expression of BRWD1 mRNA (PMID 23557933)
- [Plant Extracts co-treated with Resveratrol] results in increased expression of BRWD3 mRNA (PMID 23557933)
